Ligand: svep1
Organism: Danio rerio
Protein name: Sushi, von Willebrand factor type A, EGF and pentraxin domain-containing protein 1

Receptors in cell-cell communication lists:
asgr1b: listed by ConnectomeDB2025; inferred from the human pair; PMID 1386409
itga4: listed by ConnectomeDB2025; inferred from the human pair; PMID 35802072
itga9: listed by ConnectomeDB2025; inferred from the human pair; PMID 35802072
itgb1a: listed by ConnectomeDB2025; inferred from the human pair; PMID 35802072
pear1: listed by ConnectomeDB2025; inferred from the human pair; PMID 36792666
tek (Angiopoietin-1 receptor): listed by ConnectomeDB2025; PMID 37097004
tie1 (Tyrosine-protein kinase receptor Tie-1 (Fragment)): listed by ConnectomeDB2025; PMID 37097004, 37338522